Caption: Scheme of the metabolic pathway and relative levels of metabolites in rice koji fermented with Aspergillus cristatus or A. oryzae. The pathway was adapted from the Kyoto Encyclopedia of Genes and Genomes (KEGG) database and modified. The colored squares represent the fold changes (blue to red) normalized by the average of all values for each metabolite.
Paper: Metabolite Profiling and Anti-Aging Activity of Rice Koji Fermented with Aspergillus oryzae and Aspergillus cristatus: A Comparative Study. Hyunji Lee, et al. Metabolites. 2021 Aug;11(8):524. PMC8398186, F2
Pathway figure: Metabolite Profiling and Anti-Aging Activity of Rice Koji Fermented with Aspergillus oryzae and Aspergillus cristatus: A Comparative Study
